Organism: Arabidopsis thaliana
Source: PlantGSEA

Genes (464):
4CL1, 4CL2, 4CL5, A/N-InvC, AAT, ACLA-2, ACLB-2, ACR11, ADK2, ADT4, ADT5, AGP13, AGP19, AGT, AGT3, APL1, APRL6, ARL1, ARR15, ARR6, ARR7, AT1G03920, AT1G05170, AT1G07280, AT1G08340,
AT1G08790, AT1G09440, AT1G11740, AT1G11860, AT1G15800, AT1G16510, AT1G17090, AT1G17620, AT1G17960, AT1G19170, AT1G19530, AT1G19540, AT1G19835, AT1G20070, AT1G22410, AT1G23390, AT1G24030, AT1G25230, AT1G26450, AT1G27210, AT1G29200, AT1G29500, AT1G30280, AT1G32740, AT1G32930,
AT1G33430, AT1G33811, AT1G35250, AT1G50590, AT1G51400, AT1G52140, AT1G52910, AT1G53100, AT1G53660, AT1G54740, AT1G54790, AT1G56720, AT1G63310, AT1G66810, AT1G67050, AT1G67590, AT1G67870, AT1G68200, AT1G68360, AT1G68440, AT1G68670, AT1G69760, AT1G69790, AT1G70420, AT1G70430,
AT1G70820, AT1G72180, AT1G72200, AT1G72220, AT1G74410, AT1G75090, AT1G75460, AT1G76250, AT1G76620, AT1G79130, AT1G79420, AT1G79620, AT1G80120, AT2G03200, AT2G04850, AT2G20780, AT2G21180, AT2G23540, AT2G26500, AT2G26690, AT2G26800, AT2G27740, AT2G28315, AT2G28755, AT2G28780,
AT2G29310, AT2G30550, AT2G31390, AT2G31560, AT2G34150, AT2G36320, AT2G37750, AT2G39110, AT2G39850, AT2G40120, AT2G40400, AT2G41770, AT2G42760, AT2G43340, AT2G45220, AT2G45750, AT3G01810, AT3G03150, AT3G03210, AT3G03773, AT3G10060, AT3G10320, AT3G10910, AT3G11180, AT3G11930,
AT3G14760, AT3G14780, AT3G15040, AT3G15220, AT3G15630, AT3G19550, AT3G23090, AT3G28270, AT3G29630, AT3G42950, AT3G43960, AT3G44220, AT3G45730, AT3G48420, AT3G48550, AT3G49840, AT3G49930, AT3G54040, AT3G55890, AT3G55910, AT3G56130, AT3G56230, AT3G56740, AT3G57420, AT3G58600,
AT3G61160, AT3G62730, AT4G03175, AT4G03180, AT4G04460, AT4G16563, AT4G18740, AT4G21445, AT4G24110, AT4G25620, AT4G26540, AT4G26580, AT4G28080, AT4G29950, AT4G30490, AT4G30993, AT4G33480, AT4G34540, AT4G36000, AT4G36010, AT4G37240, AT4G39610, AT5G02160, AT5G06930, AT5G11410,
AT5G11960, AT5G13090, AT5G14470, AT5G14880, AT5G15740, AT5G20580, AT5G22200, AT5G23920, AT5G24760, AT5G35740, AT5G38900, AT5G39785, AT5G42530, AT5G42760, AT5G45290, AT5G47330, AT5G47340, AT5G50360, AT5G50370, AT5G52780, AT5G54240, AT5G54585, AT5G55970, AT5G57655, AT5G59670,
AT5G61340, AT5G62150, AT5G62580, AT5G66330, ATCAD4, ATCSLA09, ATG8H, ATL63, ATL8, AtMYB103, ATPD, ATPMEPCRD, AVP1, BBD1, BBX17, BEE2, BGAL17, BGAL4, BGAL8, BGLU41, BLH4, BLH6, BRG1, BRG2, BXL1,
BXL2, bZIP2, bZIP42, bZIP6, bZIP7, BZIP9, CA1, CA2, CAD5, CAN, CAX1, CAX3, CB5-B, CCH, CDPK9, CDSP32, CER3, CM1, COR15A, CP12-2, CP12-3, CP5, cPT8, CRB, CSP41A,
CXE20, CYP78A9, CYP84A4, CYP96A15, CYP98A3, DHNAT1, DHS1, DIN10, DIN9, DIR6, DL1B, DRT112, DSEL, EDA5, EMB1144, ERD5, ERF110, ESK1, F8H, FAH1, FBA5, FD1, FED A, Fes1B, FLA12,
FLA15, FLA16, FMO GS-OX2, FNR2, FRA8, FRO6, FTM1, GALT1, GAPA, GAPA-2, GAPB, GASA1, GATA6, GAUT12, GER1, GER3, GGT1, GH3.9, GH9A1, GH9B5, GLDP1, GLP10, GLT1, GLU1, GOX1,
GSTU18, GT72B1, GUT2, GXM3, GXMT1, HB23, HBI1, HCEF1, HCT, HOG1, HSL1, IAA14, IAA7, IQD10, IQD13, iqd21, IRX1, IRX12, IRX14-L, IRX15, IRX15-L, IRX3, IRX6, JP630, KLCR1,
KLCR2, KNAT7, KUP11, KUP6, LAC11, LAC12, LAC16, LAC17, LBD15, LBD38, LCR68, LHCA1, Lhca6, LOG8, LQY1, LrgB, MAF4, MAN2, MAP65-8, MAP70-5, MEE3, MEE32, MPK19, MRD1, MS2,
MSR1, MTHFR1, MYB20, MYB46, MYB48, MYB52, MYB54, MYB58, MYB63, MYB69, MYB85, NAC010, NAC012, NAC066, NAC073, NAC083, NAC1, NEK4, NET1B, NRT1.5, OCT5, OEP6, OPR2, PAL2, PAL4,
PAP9, PARVUS, PDE334, PDX1.1, PEPC1, PETE1, PGL1, PGM3, PGSIP1, PGSIP3, PIP2A, PIP2B, PnsB3, PnsL2, PPa4, PRA1.B4, PRK, PRR1, PSAG, PSAK, PSAN, PSBO2, PSBP-1, PSBQA, PTAC16,
RAC2, RAD52-2, RBCS1B, RBCS2B, RBL2, RBOH F, RCA, RHA3A, RHA3B, RIC2, RMA2, ROP1, ROPGAP3, RR5, RVE2, RWA1, SAHH2, SAMDC, SAUR21, SBPASE, SCPL13, SFP1, SHM1, SHM4, SIG4,
SK12, SMP1, SNG1, SPL10, SRG3, TBL25, TBL32, TBL33, TBP1, TGA1, TGG1, THA1, TINY2, TLP18.3, TPPB, TPPD, TPPF, TRM28, TUA2, TUB6, UGD2, UGD3, UGE1, UGE3, UKL3,
UMAMIT12, UMAMIT19, UMAMIT29, UMAMIT3, UXS3, UXS6, VSR6, WPP1, XCP1, XTH24, XTH30, ZFP1, ZFP3, ZIP7

Down-regulated in an nst1-1 nst3-1 plant, compared to a wild-type control (Table S1 PubmedID:16214898)

Gene list: MITSUDA_NST1-1-NST3-1/WT_DN
In plants, secondary wall thickenings play important roles in various biological processes, although the factors regulating these processes remain to be characterized. We show that expression of chimeric repressors derived from NAC SECONDARY WALL THICKENING PROMOTING FACTOR1 (NST1) and NST2 in Arabidopsis thaliana resulted in an anther dehiscence defect due to loss of secondary wall thickening in anther endothecium. Plants with double, but not single, T-DNA¨Ctagged lines for NST1 and NST2 had the same anther-indehiscent phenotype as transgenic plants that expressed the individual chimeric repressors, indicating that NST1 and NST2 are redundant in regulating secondary wall thickening in anther walls. The activity of the NST2 promoter was particularly strong in anther tissue, while that of the NST1 promoter was detected in various tissues in which lignified secondary walls develop. Ectopic expression of NST1 or NST2 induced ectopic thickening of secondary walls in various aboveground tissues. Epidermal cells with ectopic thickening of secondary walls had structural features similar to those of tracheary elements. However, among genes involved in the differentiation of tracheary elements, only those related to secondary wall synthesis were clearly upregulated. None of the genes involved in programmed cell death were similarly affected. Our results suggest NAC transcription factors as possible regulators of secondary wall thickening in various tissues.
Authors: Liming Lai and Xijin Ge
Collection: Literature
